alpha-naphthoflavone
Gallus gallus, Comparative Toxicogenomics Database, MeSH C011512

Alpha-naphthoflavone results in decreased activity of protein:
- CYP1A1 (PMID 23474502)

Interactions in context:
- alpha-naphthoflavone inhibits the reaction [CYP1A1 protein results in increased metabolism of 7-methoxyresorufin] (PMID 23474502)
